Pathway: Cholinergic synapse
KEGG reference pathway map04725
Class: Organismal Systems > Nervous system

Acetylcholine (ACh) is a neurotransmitter widely distributed in the central (and also peripheral, autonomic and enteric) nervous system (CNS). In the CNS, ACh facilitates many functions, such as learning, memory, attention and motor control. When released in the synaptic cleft, ACh binds to two distinct types of receptors: Ionotropic nicotinic acetylcholine receptors (nAChR) and metabotropic muscarinic acetylcholine receptors (mAChRs). The activation of nAChR by ACh leads to the rapid influx of Na+ and Ca2+ and subsequent cellular depolarization. Activation of mAChRs is relatively slow (milliseconds to seconds) and, depending on the subtypes present (M1-M5), they directly alter cellular homeostasis of phospholipase C, inositol trisphosphate, cAMP, and free calcium. In the cleft, ACh may also be hydrolyzed by acetylcholinesterase (AChE) into choline and acetate. The choline derived from ACh hydrolysis is recovered by a presynaptic high-affinity choline transporter (CHT).

## Interactions and regulation
  Calcium cation activates PRKCA/PRKCB/PRKCG.
  Acetylcholine activates CHRM2, CHRM4, CHRNA7, CHRM1/CHRM3/CHRM5, CHRM5, CHRM3, CHRM1 and CHRNA7 group (CHRNA7, CHRNA4, CHRNB2, CHRNA3, CHRNB4, CHRNA6).
  CHRM2 activates GNAI group (GNAI, GNAO, GNB1, GNB2, GNB3, GNB4, GNB5, GNG2, GNG3, GNG4, GNG5, GNG7, GNG8, GNG10, GNG11, GNG12, GNG13, GNGT1, GNGT2).
  GNAI group inhibits CACNA1A/CACNA1B.
  CHRM4 activates GNAI group.
  CHRM1 activates GNAQ/GNA11.
  GNAQ/GNA11 activates PLCB.
  PLCB activates D-myo-Inositol 1,4,5-trisphosphate and Diacylglycerol.
  Diacylglycerol activates PRKCA/PRKCB/PRKCG.
  D-myo-Inositol 1,4,5-trisphosphate activates ITPR1/ITPR2/ITPR3.
  CHRM3 activates GNAQ/GNA11.
  CHRM5 activates GNAQ/GNA11.
  GNAI group activates KCNJ3/KCNJ6 and PIK3CG/PIK3R5_6.
  GNAI group inhibits ADCY1 group (ADCY1, ADCY2, ADCY3, ADCY4, ADCY5, ADCY6, ADCY7, ADCY8, ADCY9).
  PIK3CG/PIK3R5_6 indirectly activates HRAS/KRAS/NRAS.
  HRAS/KRAS/NRAS indirectly activates MAP2K1.
  MAP2K1 activates ERK by phosphorylation.
  ERK activates FOS.
  ADCY1 group activates 3',5'-Cyclic AMP.
  3',5'-Cyclic AMP activates PKA.
  PKA activates Sodium cation/Calcium cation.
  PKA activates ADCY1 group.
  PKA indirectly activates ERK.
  Sodium cation/Calcium cation activates CAMK2/CAMK4 and FYN.
  FYN activates PIK3CA_B_D/PIK3R1_2_3.
  PIK3CA_B_D/PIK3R1_2_3 activates AKT by phosphorylation.
  AKT activates BCL2.
  CAMK2/CAMK4 indirectly activates ERK.
  ERK indirectly activates CREB1 group (CREB1, ATF4, CREB3, CREB5).
  CHRNA7 group activates JAK2.
  JAK2 activates PIK3CA_B_D/PIK3R1_2_3.

## Orthologs on the map
  choline O-acetyltransferase (CHAT, K00623) [EC 2.3.1.6]: human CHAT
  phosphatidylinositol-4,5-bisphosphate 3-kinase catalytic subunit alpha/beta/delta (PIK3CA_B_D, K00922) [EC 2.7.1.153]: human PIK3CA, PIK3CB, PIK3CD, PIK3CG
  acetylcholinesterase (ACHE, K01049) [EC 3.1.1.7]: human ACHE
  apoptosis regulator Bcl-2 (BCL2, K02161): human BCL2
  phosphoinositide-3-kinase regulatory subunit alpha/beta/delta (PIK3R1_2_3, K02649): human P3R3URF-PIK3R3, PIK3R5, PIK3R1, PIK3R2, PIK3R3
  classical protein kinase C alpha type (PRKCA, K02677) [EC 2.7.11.13]: human PRKCA, PRKCB, PRKCG; budding yeast PKC1
  GTPase HRas (HRAS, K02833): human HRAS
  muscarinic acetylcholine receptor M1 (CHRM1, K04129): human CHRM1
  muscarinic acetylcholine receptor M2 (CHRM2, K04130): human CHRM2
  muscarinic acetylcholine receptor M3 (CHRM3, K04131): human CHRM3
  muscarinic acetylcholine receptor M4 (CHRM4, K04132): human CHRM4
  muscarinic acetylcholine receptor M5 (CHRM5, K04133): human CHRM5
  voltage-dependent calcium channel P/Q type alpha-1A (CACNA1A, CAV2.1, K04344): human CACNA1A
  protein kinase A (PKA, K04345) [EC 2.7.11.11]: human PRKACA, PRKACB, PRKACG, PRKX; budding yeast TPK1, TPK3, TPK2
  guanine nucleotide-binding protein G(I)/G(S)/G(O) subunit gamma-12 (GNG12, K04347): human GNG12, 648044
  mitogen-activated protein kinase kinase 1 (MAP2K1, MEK1, K04368) [EC 2.7.12.2]: human MAP2K1
  mitogen-activated protein kinase 1/3 (ERK, MAPK1_3, K04371) [EC 2.7.11.24]: human MAPK1, MAPK3; budding yeast FUS3, KSS1
  cyclic AMP-dependent transcription factor ATF-4 (ATF4, CREB2, K04374): human ATF4
  proto-oncogene protein c-fos (FOS, K04379): human FOS
  Janus kinase 2 (JAK2, K04447) [EC 2.7.10.2]: human JAK2
  RAC serine/threonine-protein kinase (AKT, K04456) [EC 2.7.11.1]: human AKT3, AKT1, AKT2
  calcium/calmodulin-dependent protein kinase (CaM kinase) II (CAMK2, K04515) [EC 2.7.11.17]: human CAMK2A, CAMK2B, CAMK2D, CAMK2G
  guanine nucleotide-binding protein G(o) subunit alpha (GNAO, G-ALPHA-O, K04534): human GNAO1
  guanine nucleotide-binding protein G(I)/G(S)/G(T) subunit beta-1 (GNB1, K04536): human GNB1; budding yeast STE4
  guanine nucleotide-binding protein G(I)/G(S)/G(T) subunit beta-2 (GNB2, K04537): human GNB2
  guanine nucleotide-binding protein subunit beta-4 (GNB4, K04538): human GNB4
  guanine nucleotide-binding protein subunit beta-5 (GNB5, K04539): human GNB5
  guanine nucleotide-binding protein G(I)/G(S)/G(O) subunit gamma-3 (GNG3, K04540): human GNG3
  guanine nucleotide-binding protein G(I)/G(S)/G(O) subunit gamma-4 (GNG4, K04541): human GNG4
  guanine nucleotide-binding protein G(I)/G(S)/G(O) subunit gamma-5 (GNG5, K04542): human GNG5
  guanine nucleotide-binding protein G(I)/G(S)/G(O) subunit gamma-7 (GNG7, K04543): human GNG7
  guanine nucleotide-binding protein G(I)/G(S)/G(O) subunit gamma-8 (GNG8, K04544): human GNG8
  guanine nucleotide-binding protein G(I)/G(S)/G(O) subunit gamma-10 (GNG10, K04545): human GNG10
  guanine nucleotide-binding protein G(I)/G(S)/G(O) subunit gamma-11 (GNG11, K04546): human GNG11
  guanine nucleotide-binding protein G(I)/G(S)/G(O) subunit gamma-13 (GNG13, K04547): human GNG13
  guanine nucleotide-binding protein G(T) subunit gamma-T1 (GNGT1, K04548): human GNGT1
  guanine nucleotide-binding protein G(I)/G(S)/G(O) subunit gamma-T2 (GNGT2, K04549): human GNGT2
  guanine nucleotide-binding protein G(i) subunit alpha (GNAI, K04630): human GNAI1, GNAI2, GNAI3; budding yeast GPA2
  guanine nucleotide-binding protein G(q) subunit alpha (GNAQ, K04634): human GNAQ
  guanine nucleotide-binding protein subunit alpha-11 (GNA11, K04635): human GNA11
  nicotinic acetylcholine receptor alpha-3 (CHRNA3, K04805): human CHRNA3
  nicotinic acetylcholine receptor alpha-4 (CHRNA4, K04806): human CHRNA4
  nicotinic acetylcholine receptor alpha-6 (CHRNA6, K04808): human CHRNA6
  nicotinic acetylcholine receptor alpha-7 (CHRNA7, K04809): human CHRNA7, CHRFAM7A
  nicotinic acetylcholine receptor beta-2 (CHRNB2, K04813): human CHRNB2
  nicotinic acetylcholine receptor beta-4 (CHRNB4, K04815): human CHRNB4
  voltage-dependent calcium channel N type alpha-1B (CACNA1B, CAV2.2, K04849): human CACNA1B
  voltage-dependent calcium channel L type alpha-1C (CACNA1C, CAV1.2, K04850): human CACNA1C
  voltage-dependent calcium channel L type alpha-1D (CACNA1D, CAV1.3, K04851): human CACNA1D
  voltage-dependent calcium channel L type alpha-1F (CACNA1F, CAV1.4, K04853): human CACNA1F
  voltage-dependent calcium channel L type alpha-1S (CACNA1S, CAV1.1, K04857): human CACNA1S
  potassium voltage-gated channel KQT-like subfamily member 1 (KCNQ1, KV7.1, K04926): human KCNQ1
  potassium voltage-gated channel KQT-like subfamily member 2 (KCNQ2, KV7.2, K04927): human KCNQ2
  potassium voltage-gated channel KQT-like subfamily member 3 (KCNQ3, KV7.3, K04928): human KCNQ3
  potassium voltage-gated channel KQT-like subfamily member 4 (KCNQ4, KV7.4, K04929): human KCNQ4
  potassium voltage-gated channel KQT-like subfamily member 5 (KCNQ5, KV7.5, K04930): human KCNQ5
  inositol 1,4,5-triphosphate receptor type 1 (ITPR1, K04958): human ITPR1
  inositol 1,4,5-triphosphate receptor type 2 (ITPR2, K04959): human ITPR2
  inositol 1,4,5-triphosphate receptor type 3 (ITPR3, K04960): human ITPR3
  potassium inwardly-rectifying channel subfamily J member 2 (KCNJ2, KIR2.1, K04996): human KCNJ2
  potassium inwardly-rectifying channel subfamily J member 3 (KCNJ3, KIR3.1, K04997): human KCNJ3
  potassium inwardly-rectifying channel subfamily J member 4 (KCNJ4, KIR2.3, K04998): human KCNJ4
  potassium inwardly-rectifying channel subfamily J member 6 (KCNJ6, KIR3.2, K05000): human KCNJ6
  potassium inwardly-rectifying channel subfamily J member 12/18 (KCNJ12_18, KIR2.2, K05005): human KCNJ18, KCNJ17, KCNJ12
  potassium inwardly-rectifying channel subfamily J member 14 (KCNJ14, KIR2.4, K05007): human KCNJ14
  tyrosine-protein kinase Fyn (FYN, K05703) [EC 2.7.10.2]: human FYN
  phosphatidylinositol phospholipase C, beta (PLCB, K05858) [EC 3.1.4.11]: human PLCB1, PLCB2, PLCB3, PLCB4
  calcium/calmodulin-dependent protein kinase IV (CAMK4, K05869) [EC 2.7.11.17]: human CAMK4
  cyclic AMP-responsive element-binding protein 1 (CREB1, K05870): human CREB1
  guanine nucleotide-binding protein G(I)/G(S)/G(T) subunit beta-3 (GNB3, K07825): human GNB3
  guanine nucleotide-binding protein G(I)/G(S)/G(O) subunit gamma-2 (GNG2, K07826): human GNG2
  GTPase KRas (KRAS, KRAS2, K07827): human KRAS; budding yeast RAS2, RAS1
  GTPase NRas (NRAS, K07828): human NRAS
  adenylate cyclase 1 (ADCY1, K08041) [EC 4.6.1.1]: human ADCY1
  adenylate cyclase 2 (ADCY2, K08042) [EC 4.6.1.1]: human ADCY2
  adenylate cyclase 3 (ADCY3, K08043) [EC 4.6.1.1]: human ADCY3
  adenylate cyclase 4 (ADCY4, K08044) [EC 4.6.1.1]: human ADCY4
  adenylate cyclase 5 (ADCY5, K08045) [EC 4.6.1.1]: human ADCY5
  adenylate cyclase 6 (ADCY6, K08046) [EC 4.6.1.1]: human ADCY6
  adenylate cyclase 7 (ADCY7, K08047) [EC 4.6.1.1]: human ADCY7
  adenylate cyclase 8 (ADCY8, K08048) [EC 4.6.1.1]: human ADCY8
  adenylate cyclase 9 (ADCY9, K08049) [EC 4.6.1.1]: human ADCY9
  cyclic AMP-responsive element-binding protein 5 (CREB5, CREBPA, K09047): human CREB5
  cyclic AMP-responsive element-binding protein 3 (CREB3, K09048): human CREB3, CREB3L4, CREB3L2, CREB3L3, CREB3L1
  solute carrier family 5 (high affinity choline transporter), member 7 (SLC5A7, CHT1, K14387): human SLC5A7
  MFS transporter, DHA1 family, solute carrier family 18 (vesicular acetylcholine transporter), member A3 (SLC18A3, VACHT, K14636): human SLC18A3
  classical protein kinase C beta type (PRKCB, K19662) [EC 2.7.11.13]: human PRKCB
  classical protein kinase C gamma type (PRKCG, K19663) [EC 2.7.11.13]: human PRKCG
  phosphatidylinositol-4,5-bisphosphate 3-kinase catalytic subunit gamma (PIK3CG, K21289) [EC 2.7.1.153]: human PIK3CG
  phosphoinositide-3-kinase regulatory subunit 5/6 (PIK3R5_6, K21290): human PIK3R6, PIK3R5

## Compounds
  CoA (C00010)
  Acetyl-CoA (C00024)
  Acetate (C00033)
  Calcium cation (C00076)
  Choline (C00114)
  Diacylglycerol (C00165)
  Potassium cation (C00238)
  3',5'-Cyclic AMP (C00575)
  D-myo-Inositol 1,4,5-trisphosphate (C01245)
  Sodium cation (C01330)
  Acetylcholine (C01996)
  1-Phosphatidyl-D-myo-inositol 4,5-bisphosphate (C04637)

## Network elements (human)
  Acetylcholine-CHRM-GNAQ/11 signaling pathway (N01894)
  Transport of natrium/calcium, CHRN (N01895)
  Acetylcholine metabolism and transport in neuron (N01896)

## Related pathways
  Glycerophospholipid metabolism (map00564)
  MAPK signaling pathway (map04010)
  Calcium signaling pathway (map04020)
  Synaptic vesicle cycle (map04721)
  Fat digestion and absorption (map04975)

## Cross-references
  GO: 0032222

## References
  Nestler EJ et al. Molecular neuropharmacology: A foundation for clinical neuroscience The McGraw-Hill Companies, Inc. (2001)
  Nicholls JG et al. From neuron to brain, 4th ed. Sunderland, MA: Sinauer associates (2001)
  Dajas-Bailador F and Wonnacott S. Nicotinic acetylcholine receptors and the regulation of neuronal signalling. Trends Pharmacol Sci 25:317-24 (2004) doi:10.1016/j.tips.2004.04.006
  Resende RR and Adhikari A. Cholinergic receptor pathways involved in apoptosis, cell proliferation and neuronal differentiation. Cell Commun Signal 7:20 (2009) doi:10.1186/1478-811X-7-20
  Origlia N et al. The role of cholinergic system in neuronal plasticity: focus on visual cortex and muscarinic receptors. Arch Ital Biol 146:165-88 (2008)
  Oldenburg IA and Ding JB. Cholinergic modulation of synaptic integration and dendritic excitability in the striatum. Curr Opin Neurobiol 21:425-32 (2011) doi:10.1016/j.conb.2011.04.004
  Lanzafame AA et al. Cellular signaling mechanisms for muscarinic acetylcholine receptors. Receptors Channels 9:241-60 (2003) doi:10.3109/10606820308263
  Brown DA. Muscarinic acetylcholine receptors (mAChRs) in the nervous system: some functions and mechanisms. J Mol Neurosci 41:340-6 (2010) doi:10.1007/s12031-010-9377-2
  Chang KT and Berg DK. Voltage-gated channels block nicotinic regulation of CREB phosphorylation and gene expression in neurons. Neuron 32:855-65 (2001) doi:10.1016/S0896-6273(01)00516-5
  Soreq H and Seidman S. Acetylcholinesterase--new roles for an old actor. Nat Rev Neurosci 2:294-302 (2001) doi:10.1038/35067589
  Sharma G and Vijayaraghavan S. Nicotinic receptor signaling in nonexcitable cells. J Neurobiol 53:524-34 (2002) doi:10.1002/neu.10114
  Araque A et al. Synaptically released acetylcholine evokes Ca2+ elevations in astrocytes in hippocampal slices. J Neurosci 22:2443-50 (2002) doi:10.1523/JNEUROSCI.22-07-02443.2002
  Lucas-Meunier E et al. Cholinergic modulation of the cortical neuronal network. Pflugers Arch 446:17-29 (2003) doi:10.1007/s00424-002-0999-2
  Abreu-Villaca Y et al. Developmental aspects of the cholinergic system. Behav Brain Res 221:367-78 (2011) doi:10.1016/j.bbr.2009.12.049
  PubMed ids linked to this entry: 11283752, 11738031, 11923408, 12436417, 12690458, 12893537, 15165747, 19378880, 19712465, 20060019, 20446119, 21550798
